MNXR173317: R02854

Reaction: D-ornithine (MNXM1148) + D-lombricine (MNXM5700) = D-arginine (MNXM1552) + D-serine (MNXM694)
Not balanced or not checked.
Compounds:
- D-ornithine (MNXM1148; chebi:57668), C5H13N2O2, charge 1, SMILES [NH3+]CCC[C@@H]([NH3+])C(=O)[O-]
- D-lombricine (MNXM5700; chebi:32969), C6H15N4O6P, charge 0, SMILES N=C(N)NCCOP(=O)(O)OC[C@@H](N)C(=O)O
- D-arginine (MNXM1552; chebi:32689), C6H15N4O2, charge 1, SMILES NC(=[NH2+])NCCC[C@@H]([NH3+])C(=O)[O-]
- D-serine (MNXM694; chebi:35247), C3H7NO3, charge 0, SMILES [NH3+][C@H](CO)C(=O)[O-]

The same reaction in each source database:
- ModelSEED rxn15372 (R02854): D-Serine + D-Arginine = D-Ornithine + D-Lombricine
